MNXR162691: Sphingomyelin Synthase, Formation of Sm (D18:1/21:0)

Reaction: Ceramide (homo sapiens) (MNXM1103817) + phosphatidylcholine(1+) (MNXM726687) = Diacylglycerol (homo sapiens) (MNXM738565) + Sm (D18:1/21:0), Sphingomyelin (MNXM744896)
Not balanced or not checked.
Compounds:
- Ceramide (homo sapiens) (MNXM1103817; biggM:crm_hs), C19H36NO3*, charge 0, SMILES [*]C(=O)N[C@@H](CO)[C@H](O)/C=C/CCCCCCCCCCCCC
- phosphatidylcholine(1+) (MNXM726687; chebi:49183), C10H19NO8P*2, charge 1, SMILES [*]C(=O)OCC(COP(=O)(O)OCC[N+](C)(C)C)OC([*])=O
- Diacylglycerol (homo sapiens) (MNXM738565; biggM:dag_hs), C47H68O5, charge 0, SMILES CCC=CC/C=C\C/C=C\C/C=C\C/C=C\CC=CCCC(=O)OC[C@H](CO)OC(=O)CC/C=C\C/C=C\C/C=C\C/C=C\C/C=C\C/C=C\CC
- Sm (D18:1/21:0), Sphingomyelin (MNXM744896; biggM:sphmyln18121_hs), C44H90N2O6P, charge 1, SMILES CCCCCCCCCCCCC/C=C/C(O)C(COP(=O)(O)OCC[N+](C)(C)C)NC(=O)CCCCCCCCCCCCCCCCCCCC

The same reaction in each source database:
- BiGG SMS10 (Sphingomyelin Synthase, Formation of Sm (D18:1/21:0)): Diacylglycerol (homo sapiens) + Sm (D18:1/21:0), Sphingomyelin = Ceramide (homo sapiens) + Phosphatidylcholine (homo sapiens)
